L-lysine biosynthesis via DAP pathway in Escherichia coli O17:K52:H18 (strain UMN026 / ExPEC)

Class: Amino-acid biosynthesis

Sub-pathway: (S)-tetrahydrodipicolinate from L-aspartate
Step 4 of 4: 4-hydroxy-tetrahydrodipicolinate reductase, gene dapB (ECUMN_0032), UniProt B7N7Q5, EC 1.17.1.8
  (S)-2,3,4,5-tetrahydrodipicolinate + NAD(+) + H2O = (2S,4S)-4-hydroxy-2,3,4,5-tetrahydrodipicolinate + NADH + H(+) [RHEA:35323]
  (S)-2,3,4,5-tetrahydrodipicolinate + NADP(+) + H2O = (2S,4S)-4-hydroxy-2,3,4,5-tetrahydrodipicolinate + NADPH + H(+) [RHEA:35331]
  Location: Cytoplasm
  Function: Catalyzes the conversion of 4-hydroxy-tetrahydrodipicolinate (HTPA) to tetrahydrodipicolinate.
  Evidence for the pathway: by sequence model

Sub-pathway: LL-2,6-diaminopimelate from (S)-tetrahydrodipicolinate (succinylase route)
Step 1 of 3: 2,3,4,5-tetrahydropyridine-2,6-dicarboxylate N-succinyltransferase, gene dapD (ECUMN_0162), UniProt B7N833, EC 2.3.1.117
  (S)-2,3,4,5-tetrahydrodipicolinate + succinyl-CoA + H2O = (S)-2-succinylamino-6-oxoheptanedioate + CoA [RHEA:17325]
  Location: Cytoplasm
  Evidence for the pathway: by sequence model
Step 3 of 3: Succinyl-diaminopimelate desuccinylase, gene dapE (ECUMN_2784), UniProt B7N653, EC 3.5.1.18
  N-succinyl-(2S,6S)-2,6-diaminopimelate + H2O = (2S,6S)-2,6-diaminopimelate + succinate [RHEA:22608]
  Cofactors: Zn(2+), Co(2+)
  Evidence for the pathway: by sequence model

Sub-pathway: DL-2,6-diaminopimelate from LL-2,6-diaminopimelate
Step 1 of 1: Diaminopimelate epimerase, gene dapF (ECUMN_4334), UniProt B7NFB1, EC 5.1.1.7
  (2S,6S)-2,6-diaminopimelate = meso-2,6-diaminopimelate [RHEA:15393]
  Location: Cytoplasm
  Function: Catalyzes the stereoinversion of LL-2,6-diaminopimelate (L,L-DAP) to meso-diaminopimelate (meso-DAP), a precursor of L-lysine and an essential component of the bacterial peptidoglycan.
  Evidence for the pathway: by sequence model
